Organism: Enterococcus faecalis (strain ATCC 700802 / V583)

Sub-pathway: UDP from UMP (UMPK route)
Step 1 of 1: Uridylate kinase, gene pyrH (EF_2396), UniProt Q831V1, EC 2.7.4.22
  UMP + ATP = UDP + ADP [RHEA:24400]
  Regulation: Allosterically activated by GTP. Probably inhibited by UTP.
  Location: Cytoplasm
  Function: Catalyzes the reversible phosphorylation of UMP to UDP.

Sub-pathway: CTP from UDP
Step 2 of 2: CTP synthase, gene pyrG (EF_1147), UniProt Q836G5, EC 6.3.4.2
  UTP + L-glutamine + ATP + H2O = CTP + L-glutamate + ADP + phosphate + 2 H(+) [RHEA:26426]
  L-glutamine + H2O = L-glutamate + NH4(+) [RHEA:15889]
  UTP + NH4(+) + ATP = CTP + ADP + phosphate + 2 H(+) [RHEA:16597]
  Regulation: Allosterically activated by GTP, when glutamine is the substrate; GTP has no effect on the reaction when ammonia is the substrate. The allosteric effector GTP functions by stabilizing the protein conformation that binds the tetrahedral intermediate(s) formed during glutamine hydrolysis. Inhibited by the product CTP, via allosteric rather than competitive inhibition.
  Function: Catalyzes the ATP-dependent amination of UTP to CTP with either L-glutamine or ammonia as the source of nitrogen. Regulates intracellular CTP levels through interactions with the four ribonucleotide triphosphates.
  Evidence for the pathway: by sequence model

Pathway: CTP biosynthesis via de novo pathway (pyrimidine metabolism) in Enterococcus faecalis (strain ATCC 700802 / V583).
